Target family: Exchange proteins activated by cyclic AMP (EPACs)
Class: enzyme

Members:
- Rap guanine nucleotide exchange factor 3: RAPGEF3 (Rap guanine nucleotide exchange factor 3)
- Rap guanine nucleotide exchange factor 4: RAPGEF4 (Rap guanine nucleotide exchange factor 4)